CALCA (Homo sapiens): relations recorded in Comparative Toxicogenomics Database
Gene-to-gene relations here were derived automatically, often by joining two papers through a shared chemical. They need not mean that one gene acts on the other.

CALCA catalyses a step that precedes the step catalysed by CGA [PMID 15297469, 17295025, 18463244, 23071612]; CGB3 [PMID 15297469, 17295025, 18463244, 19541795]; CGB5 [PMID 15297469, 17295025, 18463244, 19541795]; CGB8 [PMID 15297469, 17295025, 18463244, 19541795]; LHB [PMID 15297469, 17295025, 18463244, 23071612].
CALCA changes the state of ARRB2 [PMID 15297469, 17295025, 18463244, 25191754]; CARM1 [PMID 15297469, 17295025, 18463244, 20360387]; DISC1 [PMID 15297469, 16293762, 17295025, 18463244]; ESR1 [PMID 15297469, 17295025, 18463244, 20360387]; GLP1R [PMID 15297469, 17295025, 18463244, 25191754]; GRK2 [PMID 15297469, 17295025, 18463244, 25191754]; HRH2 [PMID 15297469, 17295025, 18463244]; INHBA [PMID 15297469, 17295025, 18463244, 20074812]; PDE4B [PMID 15297469, 16293762, 17295025, 18463244]; PRL [PMID 15297469, 17295025, 18463244, 20074812]; PTK2 [PMID 12826277, 15297469, 17295025, 18463244]; RAP1B [PMID 15297469, 17295025, 18463244, 21693435]; TFF1 [PMID 15297469, 17295025, 18463244, 20360387].
CALCA controls expression of BIRC5; TNF [PMID 19878665].
CALCA controls production of 3',5'-cyclic AMP [PMID 15297469, 17295025, 18463244]; 6-oxoprostaglandin F1alpha [PMID 12024109].
CALCA has its expression controlled by NOG [PMID 27188386].
CALCA is affected by 1-chloro-2,4-dinitrobenzene [PMID 20146380]; 3,3',5,5'-tetrabromobisphenol A [PMID 33476716]; 5-azacytidine [PMID 19299654]; Anetholtrithion [PMID 11804400]; Ca ++ [PMID 20682585]; Copper [PMID 20971185]; Glucose [PMID 31655124]; LY294002 [PMID 16222118]; Lafutidine [PMID 16416222]; NONOate(1-) [PMID 16996168]; Ranitidine [PMID 12495560]; Tryptanthrine [PMID 23500671]; Tungsten carbide [PMID 18078969]; Verapamil [PMID 20682585]; aflatoxin B1 [PMID 27153756]; all-trans-retinoic acid [PMID 21934132, 23724009]; arsenite(3-) [PMID 23974009]; benzo[a]pyrene [PMID 27901495]; butanal [PMID 26079696]; cadmium atom [PMID 21120746, 23369406]; capsaicin [PMID 15615864, 16777323, 16996168, 17434803, 17590514, 17635592 and 17 more]; capsazepine [PMID 18584893]; cobalt atom [PMID 18078969]; copper(II) sulfate [PMID 19549813]; dorsomorphin [PMID 27188386].
CALCA is affected by endocannabinoid [PMID 30102254]; entinostat [PMID 26272509, 27188386]; folic acid [PMID 21867686]; fructose [PMID 31655124]; ionomycin [PMID 20682585]; isoflurane [PMID 15297469]; lipopolysaccharide [PMID 20682585]; methylmercury chloride [PMID 28001369]; nitroglycerin [PMID 14659530]; nizatidine [PMID 12495560]; panobinostat [PMID 26272509, 27188386]; paracetamol [PMID 21420995]; propanal [PMID 26079696]; rebaudioside A [PMID 31655124]; sevoflurane [PMID 15297469]; silicon dioxide [PMID 23806026]; silver molecular entity [PMID 32447489]; steviol [PMID 31655124]; stevioside [PMID 31655124]; sumatriptan [PMID 15689192]; thapsigargin [PMID 20682585]; trichostatin A [PMID 24935251, 26272509, 27188386]; valproic acid [PMID 19101580, 23179753, 24383497, 26272509, 27188386, 28001369 and 1 more]; vorinostat [PMID 26272509, 27188386].
CALCA is in a complex with RAMP2; RAMP3.